Reaction: beta-D-Glucuronosyl-(1->3)-N-acetyl-beta-D-galactosaminyl-(1->4)-beta-D-glucuronosylproteoglycan + UDP = UDP-alpha-D-glucuronate + N-Acetyl-beta-D-galactosaminyl-(1->4)-beta-D-glucuronosylproteoglycan
Not balanced or not checked.
Compounds:
- beta-D-Glucuronosyl-(1->3)-N-acetyl-beta-D-galactosaminyl-(1->4)-beta-D-glucuronosylproteoglycan (MNXM10800; chebi:79984), C20H30NO18*, charge 0, SMILES [*]O[C@@H]1O[C@H](C(=O)O)[C@@H](O[C@@H]2O[C@H](CO)[C@H](O)[C@H](O[C@@H]3O[C@H](C(=O)O)[C@@H](O)[C@H](O)[C@H]3O)[C@H]2NC(C)=O)[C@H](O)[C@H]1O
- UDP (MNXM1102128; chebi:58223), C9H11N2O12P2, charge -3, SMILES O=C1C=CN([C@@H]2O[C@H](COP(=O)([O-])OP(=O)([O-])[O-])[C@@H](O)[C@H]2O)C(=O)N1
- UDP-alpha-D-glucuronate (MNXM1104890; chebi:58052), C15H19N2O18P2, charge -3, SMILES O=C1C=CN([C@@H]2O[C@H](COP(=O)([O-])OP(=O)([O-])O[C@H]3O[C@H](C(=O)[O-])[C@@H](O)[C@H](O)[C@H]3O)[C@@H](O)[C@H]2O)C(=O)N1
- N-Acetyl-beta-D-galactosaminyl-(1->4)-beta-D-glucuronosylproteoglycan (MNXM12344; chebi:79983), C14H22NO12*, charge 0, SMILES [*]O[C@@H]1O[C@H](C(=O)O)[C@@H](O[C@@H]2O[C@H](CO)[C@H](O)[C@H](O)[C@H]2NC(C)=O)[C@H](O)[C@H]1O

The same reaction in each source database:
- KEGG: UDP-glucuronate + N-Acetyl-beta-D-galactosaminyl-(1->4)-beta-D-glucuronosylproteoglycan <=> UDP + beta-D-Glucuronosyl-(1->3)-N-acetyl-beta-D-galactosaminyl-(1->4)-beta-D-glucuronosylproteoglycan
- ModelSEED: UDPglucuronate + N-Acetyl-beta-D-galactosaminyl-(1->4)-beta-D- glucuronosylproteoglycan = UDP + beta-D-Glucuronosyl-(1->3)-N-acetyl-beta-D-galactosaminyl-(1->4)- beta-D-glucuronosylproteoglycan

Names: alpha-D-glucuronate:N-acetyl-beta-D-galactosaminyl-(1->4)-beta-D-glucuronosyl-proteoglycan 3-beta-glucuronosyltransferase; R07336; alpha-D-glucuronate:N-acetyl-beta-D-galactosaminyl-(1->4)-beta-D-; glucuronosyl-proteoglycan 3-beta-glucuronosyltransferase; N-acetylgalactosaminyl-proteoglycan 3-beta-glucuronosyltransferase
EC numbers: 2.4.1.226 (N-acetylgalactosaminyl-proteoglycan 3-beta-glucuronosyltransferase)
Source identifiers: KEGG R07336, ModelSEED rxn07241
MetaNetX MNXR111000
